ModelSEED biochemistry: EC 2.7.9

27 reactions.

Phenylphosphate synthase (rxn12009): H2O + ATP + Phenol => Phosphate + AMP + 2 H+ + Phenylphosphate. EC 2.7.9.-; KEGG R05625; MetaCyc PHENOLPHOS-RXN
protein kinase (ADK1) (rxn31707): Phenol + C06235 <=> Phenylphosphate + RH. EC 2.7.9.-; not balanced as written (CPDFORMERROR)
ATP:pyruvate,phosphate phosphotransferase (rxn00151): ATP + Phosphate + Pyruvate <=> PPi + AMP + Phosphoenolpyruvate + H+. EC 2.7.9.1; dG'0 3.9 +/- 1.5 kcal/mol (openTECR); KEGG R00206; MetaCyc PYRUVATEORTHOPHOSPHATE-DIKINASE-RXN; BiGG PPDK; Rhea 10756, 10757, 10758, 10759; also called ATP:pyruvate, phosphate phosphotransferase; ATP:pyruvate,orthophosphate phosphotransferase; Pyruvate,phosphate dikinase.; pyruvate, Pi dikinase
PPDK (rxn20655): ATP + Phosphate + Pyruvate <=> PPi + AMP + Phosphoenolpyruvate + H+. EC 2.7.9.1; dG'0 3.9 +/- 1.5 kcal/mol (openTECR); KEGG R00206; MetaCyc PYRUVATEORTHOPHOSPHATE-DIKINASE-RXN; BiGG PPDK; Rhea 10756, 10757, 10758, 10759; also called ATP:pyruvate, phosphate phosphotransferase; ATP:pyruvate,orthophosphate phosphotransferase; ATP:pyruvate,phosphate phosphotransferase; Pyruvate,phosphate dikinase.; obsolete duplicate of rxn00151
Pyruvate Phosphate dikinase (rxn33871): ATP + Phosphate + Pyruvate => ADP + PPi + Phosphoenolpyruvate. EC 2.7.9.1; dG'0 -206.7 +/- 1.5 kcal/mol (dGPredictor); not balanced as written (MI:H:-1/O:3/P:1|CI:-2)
Pyruvate Phosphate dikinase (rxn33872): ATP + Phosphate + Pyruvate => ADP + PPi + Phosphoenolpyruvate. EC 2.7.9.1; dG'0 -206.7 +/- 1.5 kcal/mol (dGPredictor); not balanced as written (MI:H:-1/O:3/P:1|CI:-2); obsolete duplicate of rxn33871
unnamed reaction (rxn42170): PPi + AMP + H+ => ATP + Phosphate + Pyruvate. EC 2.7.9.1; dG'0 -290.1 +/- 1.5 kcal/mol (dGPredictor); MetaCyc PYRUVATEORTHOPHOSPHATE-DIKINASE-RXN; not balanced as written (MI:C:-3/H:-2/O:-6/P:-1|CI:3)
ATP:pyruvate,water phosphotransferase (rxn00147): H2O + ATP + Pyruvate <=> Phosphate + AMP + Phosphoenolpyruvate + 2 H+. EC 2.7.9.2; dG'0 -2.5 +/- 0.0 kcal/mol (openTECR); KEGG R00199; MetaCyc PEPSYNTH-RXN; BiGG PPS; Rhea 11364, 11365, 11366, 11367; also called ATP:pyruvate, water phosphotransferase; PEP synthetase; phoephoenolpyruvate synthetase; phosphoenolpyruvate synthase
PEPSYNTH-RXN.d (rxn33266): H2O + ATP + Pyruvate <=> Phosphate + AMP + Phosphoenolpyruvate + 2 H+. EC 2.7.9.2; dG'0 -2.5 +/- 0.0 kcal/mol (openTECR); KEGG R00199; MetaCyc PEPSYNTH-RXN; BiGG PPS; Rhea 11364, 11365, 11366, 11367; also called ATP:pyruvate, water phosphotransferase; ATP:pyruvate,water phosphotransferase; PEP synthetase; phoephoenolpyruvate synthetase; obsolete duplicate of rxn00147
unnamed reaction (rxn41481): Phosphate + AMP + 2 H+ => H2O + ATP + Pyruvate. EC 2.7.9.2; dG'0 -286.3 +/- 1.5 kcal/mol (dGPredictor); MetaCyc PEPSYNTH-RXN; not balanced as written (MI:C:-3/H:-2/O:-6/P:-1|CI:3)
ATP:selenide, water phosphotransferase (rxn02569): Phosphate + AMP + 2 H+ + Selenophosphate => H2O + ATP + Selenide. EC 2.7.9.3; KEGG R03595; MetaCyc 2.7.9.3-RXN; BiGG SELNPS, SELNPSr; Rhea 18737, 18738, 18739, 18740; also called Selenide,water dikinase; Selenium donor protein; Selenophosphate synthase; selenide, water dikinase
ATP:selenide, water phosphotransferase (rxn17725): Phosphate + AMP + 2 H+ + Selenophosphate => H2O + ATP + Selenide. EC 2.7.9.3; KEGG R03595; MetaCyc 2.7.9.3-RXN; BiGG SELNPS, SELNPSr; Rhea 18737, 18738, 18739, 18740; also called Selenide,water dikinase; Selenium donor protein; Selenophosphate synthase; selenide, water dikinase; obsolete duplicate of rxn02569, rxn27531
Selenide,water dikinase (rxn27531): Phosphate + AMP + 2 H+ + Selenophosphate => H2O + ATP + Selenide. EC 2.7.9.3; KEGG R03595; MetaCyc 2.7.9.3-RXN; BiGG SELNPS, SELNPSr; Rhea 18737, 18738, 18739, 18740; also called ATP:selenide, water phosphotransferase; Selenium donor protein; Selenophosphate synthase; selenide, water dikinase; obsolete duplicate of rxn02569, rxn17725
ATP:alpha-glucan, water phosphotransferase (rxn17726): H2O + ATP + Alpha-D-Glucans <=> Phosphate + AMP + 2 H+ + Phospho-alpha-glucans. EC 2.7.9.4; MetaCyc 2.7.9.4-RXN; also called alpha-glucan, water dikinase; starch-related R1 protein, GWD
ATP:alpha-glucan, water phosphotransferase (rxn17727): H2O + ATP + Alpha-D-Glucans <=> Phosphate + AMP + 2 H+ + Phospho-alpha-glucans. EC 2.7.9.4; MetaCyc 2.7.9.4-RXN; also called alpha-glucan, water dikinase; starch-related R1 protein, GWD; obsolete duplicate of rxn17726
RXN-12201.c (rxn22520): H2O + ATP + Maltodextrins <=> Phosphate + AMP + 6-Phosphogluco-Maltodextrins. EC 2.7.9.4; MetaCyc RXN-12201; not balanced as written (MI:H:-4/O:-4/P:-1/R:3)
RXN-12201.d (rxn22521): H2O + ATP + Maltodextrins <=> Phosphate + AMP + 6-Phosphogluco-Maltodextrins. EC 2.7.9.4; MetaCyc RXN-12201; not balanced as written (MI:H:-4/O:-4/P:-1/R:3); obsolete duplicate of rxn22520
RXN-12203.c (rxn22524): H2O + ATP + Starch <=> Phosphate + AMP + 6-Phosphogluco-Amylopectins. EC 2.7.9.4; MetaCyc RXN-12203; not balanced as written (CPDFORMERROR)
RXN-12203.d (rxn22525): H2O + ATP + Starch <=> Phosphate + AMP + 6-Phosphogluco-Amylopectins. EC 2.7.9.4; MetaCyc RXN-12203; not balanced as written (CPDFORMERROR); obsolete duplicate of rxn22524
ATP:phospho-alpha-glucan, water phosphotransferase (rxn17728): H2O + ATP + Phospho-alpha-glucans <=> Phosphate + AMP + 2 H+ + O-phospho-phospho-alpha-glucans. EC 2.7.9.5; MetaCyc 2.7.9.5-RXN; also called OK1; PWD; phosphoglucan, water dikinase
ATP:phospho-alpha-glucan, water phosphotransferase (rxn17729): H2O + ATP + Phospho-alpha-glucans <=> Phosphate + AMP + 2 H+ + O-phospho-phospho-alpha-glucans. EC 2.7.9.5; MetaCyc 2.7.9.5-RXN; also called OK1; PWD; phosphoglucan, water dikinase; obsolete duplicate of rxn17728
RXN-12202.c (rxn22522): H2O + ATP + 6-Phosphogluco-Maltodextrins <=> Phosphate + AMP + Poly-6-Phosphogluco-Maltodextrins. EC 2.7.9.5; MetaCyc RXN-12202; not balanced as written (MI:H:-1/O:-3/P:-1)
RXN-12202.d (rxn22523): H2O + ATP + 6-Phosphogluco-Maltodextrins <=> Phosphate + AMP + Poly-6-Phosphogluco-Maltodextrins. EC 2.7.9.5; MetaCyc RXN-12202; not balanced as written (MI:H:-1/O:-3/P:-1); obsolete duplicate of rxn22522
RXN-12204.c (rxn22526): H2O + ATP + 6-Phosphogluco-Amylopectins <=> Phosphate + AMP + 6-Phosphoglc-3-Phosphoglc-Amylopectins. EC 2.7.9.5; MetaCyc RXN-12204; not balanced as written (CPDFORMERROR)
RXN-12204.d (rxn22527): H2O + ATP + 6-Phosphogluco-Amylopectins <=> Phosphate + AMP + 6-Phosphoglc-3-Phosphoglc-Amylopectins. EC 2.7.9.5; MetaCyc RXN-12204; not balanced as written (CPDFORMERROR); obsolete duplicate of rxn22526
unnamed reaction (rxn40825): H2O + ATP + 6-Phosphogluco-Maltodextrins <=> Phosphate + AMP. EC 2.7.9.5; MetaCyc RXN-12202; not balanced as written (MI:C:-18/H:-29/O:-18/P:-1/R:-4)
unnamed reaction (rxn43156): H2O + ATP + 3-[(4-methylpiperazin-1-yl)iminomethyl]rifamycin => Phosphate + AMP + 2 H+ + 21-phosphorifampicin. EC 2.7.9.6; MetaCyc RXN-18733